taurine dehydrogenase
Rhea reaction RHEA:18709

Enzyme classification: EC 1.4.99.2, taurine dehydrogenase
Equation: taurine + A + H2O = sulfoacetaldehyde + AH2 + NH4(+)
Participants:
- taurine [taurine zwitterion]: CHEBI:507393; formula C2H7NO3S, charge 0; SMILES [NH3+]CCS(=O)(=O)[O-]
- A [hydrogen acceptor]: CHEBI:13193; formula R, charge 0; SMILES *
- H2O [water]: CHEBI:15377; formula H2O, charge 0; SMILES O
- sulfoacetaldehyde [sulfonatoacetaldehyde]: CHEBI:58246; formula C2H3O4S, charge -1; SMILES O=CCS(=O)(=O)[O-]
- AH2 [hydrogen donor]: CHEBI:17499; formula H2R, charge 0; SMILES [H]*[H]
- NH4(+) [ammonium]: CHEBI:28938; formula H4N, charge 1; SMILES [NH4+]
Reaction SMILES (left to right): [NH3+]CCS(=O)(=O)[O-].*.[H]O[H]>>[H]C(=O)CS(=O)(=O)[O-].[H]*[H].[H][N+]([H])([H])[H]
Status: approved, chemically balanced.
Gene Ontology function: GO:0050323 taurine dehydrogenase activity
Cross-references: MetaCyc TAURINE-DEHYDROGENASE-RXN; KEGG R07167
General form of 1 reaction(s):
- taurine + 2 Fe(III)-[cytochrome c] + H2O = sulfoacetaldehyde + 2 Fe(II)-[cytochrome c] + NH4(+) + 2 H(+) (RHEA:81555)

Literature: PMID:4724302
